One subsystem of OptFlux repository model iYali4, a genome-scale metabolic model of Yarrowia lipolytica CLIB122: 24 reactions and 13 genes.

reaction | equation | compartment | EC | gene rule | PMID
3-isopropylmalate dehydratase | (2R,3S)-3-isopropylmalate_C7H12O5 <-> H2O_H2O + 2-isopropylmaleic acid_C7H8O4 | cytoplasm | 4.2.1.33 | YALI0B01364g | -
2-isopropylmalate hydratase | H2O_H2O + 2-isopropylmaleic acid_C7H8O4 <-> 2-isopropylmalate_C7H12O5 | cytoplasm | 4.2.1.33 | YALI0B01364g | -
2-isopropylmalate synthase | H2O_H2O + 3-methyl-2-oxobutanoate_C5H8O3 + acetyl-CoA_C23H38N7O17P3S -> H+_p+1 + 2-isopropylmalate_C7H12O5 + coenzyme A_C21H36N7O16P3S | cytoplasm | 2.3.3.13 | YALI0B07447g | -
2-oxo-4-methyl-3-carboxypentanoate decarboxylation | H+_p+1 + (2S)-2-isopropyl-3-oxosuccinate_C7H10O5 -> 4-methyl-2-oxopentanoate_C6H10O3 + carbon dioxide_CO2 | cytoplasm | 1.1.1.85 | YALI0D01265g | - Closed in the default model.
leucine transaminase | 2-oxoglutarate_C5H6O5 + L-leucine_C6H13NO2 <-> L-glutamate_C5H9NO4 + 4-methyl-2-oxopentanoate_C6H10O3 | cytoplasm | 2.6.1.42 | YALI0D01265g | - Closed in the default model.
isoleucine transaminase | 2-oxoglutarate_C5H6O5 + L-isoleucine_C6H13NO2 <-> L-glutamate_C5H9NO4 + (S)-3-methyl-2-oxopentanoate_C6H9O3 | cytoplasm | 2.6.1.42 | YALI0D01265g | - Closed in the default model.
valine transaminase | 2-oxoglutarate_C5H6O5 + L-valine_C5H11NO2 <-> L-glutamate_C5H9NO4 + 3-methyl-2-oxobutanoate_C5H8O3 | cytoplasm | 2.6.1.42 | YALI0D01265g | - Closed in the default model.
3-isopropylmalate dehydrogenase | (2R,3S)-3-isopropylmalate_C7H12O5 + NAD_C21H27N7O14P2 -> H+_p+1 + (2S)-2-isopropyl-3-oxosuccinate_C7H10O5 + NADH_C21H29N7O14P2 | cytoplasm | 1.1.1.85 | YALI0C00407g | -
dihydroxy-acid dehydratase (2,3-dihydroxy-3-methylbutanoate) | (R)-2,3-dihydroxy-3-methylbutanoate_C5H10O4 -> H2O_H2O + 3-methyl-2-oxobutanoate_C5H8O3 | mitochondrion | 4.2.1.9 | YALI0C23408g | -
2-isopropylmalate synthase | H2O_H2O + 3-methyl-2-oxobutanoate_C5H8O3 + acetyl-CoA_C23H38N7O17P3S -> H+_p+1 + 2-isopropylmalate_C7H12O5 + coenzyme A_C21H36N7O16P3S | mitochondrion | 2.3.3.13 | YALI0B07447g | -
2-aceto-2-hydroxybutanoate synthase | pyruvate_C3H4O3 + H+_p+1 + 2-oxobutanoate_C4H6O3 -> (S)-2-acetyl-2-hydroxybutanoate_C6H10O4 + carbon dioxide_CO2 | mitochondrion | 2.2.1.6 | (YALI0C00253g) or (YALI0C09636g and YALI0C00253g) | -
ketol-acid reductoisomerase (2-aceto-2-hydroxybutanoate) | H+_p+1 + (S)-2-acetyl-2-hydroxybutanoate_C6H10O4 + NADPH_C21H30N7O17P3 -> NADP(+)_C21H28N7O17P3 + (2R,3R)-2,3-dihydroxy-3-methylpentanoate_C6H12O4 | mitochondrion | 1.1.1.86 | YALI0D03135g | -
dihydroxy-acid dehydratase (2,3-dihydroxy-3-methylpentanoate) | (2R,3R)-2,3-dihydroxy-3-methylpentanoate_C6H12O4 -> H2O_H2O + (S)-3-methyl-2-oxopentanoate_C6H9O3 | mitochondrion | 4.2.1.9 | YALI0C23408g | -
isoleucine transaminase | 2-oxoglutarate_C5H6O5 + L-isoleucine_C6H13NO2 <-> L-glutamate_C5H9NO4 + (S)-3-methyl-2-oxopentanoate_C6H9O3 | mitochondrion | 2.6.1.42 | YALI0D01265g | -
leucine transaminase | 2-oxoglutarate_C5H6O5 + L-leucine_C6H13NO2 <-> L-glutamate_C5H9NO4 + 4-methyl-2-oxopentanoate_C6H10O3 | mitochondrion | 2.6.1.42 | YALI0D01265g | -
valine transaminase, mitochondiral | 2-oxoglutarate_C5H6O5 + L-valine_C5H11NO2 <-> L-glutamate_C5H9NO4 + 3-methyl-2-oxobutanoate_C5H8O3 | mitochondrion | 2.6.1.42 | YALI0D01265g | -
2-oxo-4-methyl-3-carboxypentanoate decarboxylation | H+_p+1 + (2S)-2-isopropyl-3-oxosuccinate_C7H10O5 -> carbon dioxide_CO2 + 4-methyl-2-oxopentanoate_C6H10O3 | mitochondrion | 1.1.1.85 | YALI0D01265g | -
acetolactate synthase | 2 pyruvate_C3H4O3 + H+_p+1 -> carbon dioxide_CO2 + 2-acetyllactic acid_C5H7O4 | mitochondrion | 1.1.1.86 | (YALI0C00253g) or (YALI0C09636g and YALI0C00253g) | -
isoleucyl-tRNA synthetase | ATP_C10H16N5O13P3 + L-isoleucine_C6H13NO2 + tRNA(Ile) -> AMP_C10H14N5O7P + diphosphate_H4O7P2 + Ile-tRNA(Ile)_C21H32N6O11PR(C5H8O6PR)n | cytoplasm | 6.1.1.5 | YALI0A00264g | -
isoleucyl-tRNA synthetase | ATP_C10H16N5O13P3 + L-isoleucine_C6H13NO2 + tRNA(Ile), mitchondrial -> AMP_C10H14N5O7P + diphosphate_H4O7P2 + Ile-tRNA(Ile)_C21H32N6O11PR(C5H8O6PR)n | mitochondrion | 6.1.1.5 | YALI0C10780g | -
leucyl-tRNA synthetase | ATP_C10H16N5O13P3 + L-leucine_C6H13NO2 + tRNA(Leu) -> AMP_C10H14N5O7P + diphosphate_H4O7P2 + Leu-tRNA(Leu)_C21H32N6O11PR(C5H8O6PR)n | cytoplasm | 6.1.1.4 | YALI0E24607g | -
leucyl-tRNA synthetase | ATP_C10H16N5O13P3 + L-leucine_C6H13NO2 + tRNA(Leu), mitchondrial -> AMP_C10H14N5O7P + diphosphate_H4O7P2 + Leu-tRNA(Leu)_C21H32N6O11PR(C5H8O6PR)n | mitochondrion | 6.1.1.4 | YALI0F02299g | -
valyl-tRNA synthetase | ATP_C10H16N5O13P3 + L-valine_C5H11NO2 + tRNA(Val) -> AMP_C10H14N5O7P + diphosphate_H4O7P2 + Val-tRNA(Val)_C20H30N6O11PR(C5H8O6PR)n | cytoplasm | 6.1.1.9 | YALI0F20218g | -
valyl-tRNA synthetase | ATP_C10H16N5O13P3 + L-valine_C5H11NO2 + tRNA(Val), mitchondrial -> AMP_C10H14N5O7P + diphosphate_H4O7P2 + Val-tRNA(Val)_C20H30N6O11PR(C5H8O6PR)n | mitochondrion | 6.1.1.9 | YALI0F20218g | -

Subsystem: Valine, leucine and isoleucine biosynthesis